Automatic matches of the figure's words to Homo sapiens gene names (unchecked): SNRPA, SNRNP70, SNRPA1, SNRPB2, DDX46, DHX15, SNRNP200, PRPF8, PRPF4, PRPF3, PRPF31, SF3B1, U2AF1, EFTUD2, SF3B3, SF3B4, U2AF2, PUF60, PRPF6, DDX23, RBM17, CD2BP2, SNRNP40, U2SURP, CHERP, PHF5A, SF3B6, SF3A1, SF3A2, SF3A3, SRSF1, SMO

Paper: PMC6152442
Pathway figure: SRSF1 regulates SUMO conjugation to different spliceosomal proteins
